FHIP1B (family with sequence similarity 160, member A2)
Signalling relations curated in SPIKE. Organism: Homo sapiens.

Interacts with: RTN1 (Y2H) [PMID 16189514, 17145710]; RTN3 (Y2H) [PMID 16189514, 17145710]; REEP6 (Y2H) [PMID 16189514, 17145710]; RABAC1 (Y2H) [PMID 16189514, 17145710]